Pathway figure: Molecular mechanism on Trx-1 regulating chronic epinephrine stress
Paper: The induction of thioredoxin-1 by epinephrine withdraws stress via interaction with β-arrestin-1. Jin-Jing Jia, et al. Cell Cycle. 2014 Oct 1;13(19):3121-3131. PMC4614835, F7
Text mining of the figure suggests these Homo sapiens genes: KMT2A, PRKAR1B, DDIT3, PRKACA, MFAP1, TP53, CCND1, PRKAR2A, PRKACB, PRKAR2B, PRKACG, PRKAR1A

Caption: Molecular mechanism on Trx-1 regulating chronic epinephrine stress. The expression of Trx-1 was induced by epinephrine via β-adrenergic receptor/Cyclic AMP/protein kinase A signaling pathway and Trx-1 played a protective role in chronic epinephrine stress-induced DNA damage through regulating β-arrestin-1 expression by binding β-arrestin-1.
